A biochemical reaction

## Equation
5alpha-Pregnane-3,20-dione + NADPH + H+ <=> Allopregnanolone + NADP+

## Compounds
* NADPH (C00005, C21H30N7O17P3)
* NADP+ (C00006, C21H29N7O17P3)
* H+ (C00080, H)
* 5alpha-Pregnane-3,20-dione (C03681, C21H32O2)
* Allopregnanolone (C13712, C21H34O2)

## Substrate-product pairs
* NADPH / NADP+ (RC00001)
* 5alpha-Pregnane-3,20-dione / Allopregnanolone (RC00144)

## Pathways
* Steroid hormone biosynthesis (map00140)
* Metabolic pathways (map01100)

This reaction is 3alpha-hydroxy-5alpha-pregnan-20-one:NADP+ 3-oxidoreductase (A-specific).
KEGG reaction R08957

## Enzymes
* 3alpha-hydroxysteroid 3-dehydrogenase (Re-specific) (EC 1.1.1.213)

## Orthologs
* 3alpha-hydroxysteroid 3-dehydrogenase (AKR1C2, K00089): human AKR1C1, AKR1C2
* aldo-keto reductase family 1 member C3 (AKR1C3, K04119): human AKR1C8, AKR1C3
